Ortholog: photosystem II Psb28-2 protein
KEGG ortholog K08904
Symbol: psb28-2

[Pathways]
Photosynthesis (map00195)
Metabolic pathways (map01100)

[Functional classification]
KEGG Orthology (KO) > Brite Hierarchies > Protein families: metabolism > Photosynthesis proteins
Photosynthesis proteins > Photosystem and electron transport system > Photosystem II (P680 chlorophyll a) [OT] > Other subunits in cyanobacteria

[Genes in model organisms]
Synechocystis sp. PCC 6803: slr1739
